valproylcarnitine
Rattus norvegicus, Comparative Toxicogenomics Database, MeSH C044923

Interactions in context:
- SLC22A5 protein results in increased uptake of valproylcarnitine (PMID 18762717)
